YJL070C (SGD:S000003606)
Organism: Saccharomyces cerevisiae S288C
Type: Gene Ontology causal activity model

Annotated activities:
- YJL070C has no recorded biological process [GO_REF:0000015]
- YJL070C has no recorded molecular function [GO_REF:0000015]
Other statements:
- YJL070C (located in cytoplasm) [PMID 14562095]
- YJL070C (located in mitochondrion) [PMID 16823961]